MNXR195303: SARS coronavirus main proteinase

Reaction: SGFRK(DNP)-NH2 (MNXM1137571) + ABZ-SGADVLYQPPQTSITSAVLQ (MNXM1137584) = ABZ-SGADVLYQPPQTSITSAVLQSGFRK(DNP)-NH2 (MNXM1137585) + H2O (WATER)
Not balanced or not checked.
EC numbers: 3.4.22.69 (SARS coronavirus main proteinase)

The same reaction in each source database:
- SABIO-RK 15943: H2O + ABZ-SGADVLYQPPQTSITSAVLQSGFRK(DNP)-NH2 = SGFRK(DNP)-NH2 + ABZ-SGADVLYQPPQTSITSAVLQ
